Curated chemical-gene interactions, Comparative Toxicogenomics Database
Organism: Rodentia

Interactions in context:
- [1-Methyl-4-phenylpyridinium results in increased expression of DNMT1 protein] which results in increased transport of the compound (PMID 18191877)

Compound: Iron (MeSH D007501)
